Complex: Cytochrome bc1-complex, mitochondrial
Organism: Rattus norvegicus
Source: CORUM 5.0

Subunits:
- Cyc1
- Mt-cyb
- Uqcr10
- Uqcr11
- Uqcrb
- Uqcrc1
- Uqcrc2
- Uqcrfs1
- Uqcrh
- Uqcrq